Candidate Homo sapiens genes, from OCR of the figure and alias matching: TLR2, TLR1, TLR6, MYD88, TNFAIP3, TRAF6, TF, TIRAP

Caption: Discontinuous arrows represent speculations and unknown mechanisms; consecutive arrows represent known pathways that do not need to be explained for the understanding of the figure. (A) In the absence of TLR signaling, the miR-99b/let-7e/miR-125a cluster (and very likely also miR-125b) is coordinately upregulated, via transcriptional activation by either NF-κB as a part of a positive feedback loop or by other transcription factors (TF). miR-125a, presumably in collaboration with miR-99b, enhances NF-κB activation, probably through the inhibition of the TNF-induced NF-κB inhibitor TNFAIP3 and/or other inhibitors, such as IκBε. Thus, the expression of the miR-99b/let-7e/miR-125a cluster may favor survival of hematopoietic cells, protecting them from the deadly effects of TNF-α. (B) Upon TLR signaling, NF-κB is activated through a cascade of adaptor proteins. Under these conditions, the miR-99b/let-7e/miR-125a cluster is not expressed (or expressed at low levels) but the expression of miR-125a might be independently induced by unknown (maybe disease-related) mechanisms, such as the initiation of transcription at alternative promoter regions or, more likely, the differential processing of the primary transcript in one or more stages of miRNA biogenesis. Highly increased levels of miR-125a could preferentially target the mRNA of one or more genes downstream of TLRs and participate in the negative modulation of proinflammatory signaling. In MDS, elevated miR-125a levels in cells with normal TLR signaling (A) would favor sustained NF-κB activation and pro-survival effects; while in those cells with increased TLR/MyD88 levels and activation (B), high miR-125a levels would negatively modulate NF-κB activation. However, in this case, the hyperactivation of the TLR/MyD88/NF-κB pathway would probably mask the inhibitory effects of miR-125a. Additionally, in both cases, (A) and (B), overexpression of miR-125a in MDS patients would favor aberrant differentiation so its effects in either case would be detrimental for the course of the disease.
Paper: Overexpression of miR-125a in Myelodysplastic Syndrome CD34+ Cells Modulates NF-κB Activation and Enhances Erythroid Differentiation Arrest. Irene Gañán-Gómez, et al. PLoS One. 2014;9(4):e93404. PMC3972113, F13
Pathway figure: Overexpression of miR-125a in Myelodysplastic Syndrome CD34+ Cells Modulates NFKB Activation and Enhances Erythroid Differentiation Arrest
